Reaction: O-[S-(3R-hydroxy-7Z,19Z-octatriacontadienoylpantetheine)-4'-phosphoryl]-L-serine residue = O-[S-(2E,7Z,19Z-octatriacontatrienoylpantetheine)-4'-phosphoryl]-L-serine residue + H2O
Mass and charge balanced.

The same reaction in each source database:
- MetaCyc: a cis,cis-delta7,19-3-hydroxyC38:2-[acp] => a trans-delta2-cis-cis-delta7-19-C38:3-[acp] + H2O
- ModelSEED: a cis,cis-delta7,19-3-hydroxyC38:2-[acp] = H2O + a trans-delta2-cis-cis-delta7-19-C38:3-[acp]

Names: cis,cis-delta7,19-3-hydroxyC38:2-[acyl-carrier protein] dehydratase; RXN1G-308.c
EC numbers: 4.2.1.M1
Source identifiers: MetaCyc RXN1G-308, ModelSEED rxn26620
MetaNetX MNXR123536
